GTF2B: innate immunity interactions
Curated in InnateDB. Organism: Homo sapiens.

ASNS interacts with GTF2B (physical association; ASNS dna). chromatin immunoprecipitation assay, hepatocyte, hepatoma cell line, PMID 18840095
BCL2A1 interacts with GTF2B (physical association; BCL2A1 dna). chromatin immunoprecipitation assays, T cell, T-lymphocyte cell line, PMID 12665576
GAPDH interacts with GTF2B (physical association; GAPDH dna). chromatin immunoprecipitation assay, mononuclear cell, peripheral blood, PMID 15347678
IFNB1 interacts with GTF2B (physical association; IFNB1 dna). affinity chromatography technology, epithelial cell, cervical cancer cell line, PMID 11090630
IRF1 physically interacts with GTF2B (physical interaction). gst pull down, PMID 8887661; electrophoretic mobility shift assay, PMID 8887661
IRF2 physically interacts with GTF2B (physical interaction). electrophoretic mobility shift assay, PMID 8887661
IRF3 interacts with GTF2B (physical association). chromatin immunoprecipitation assays, epithelial cell, cervical cancer cell line, PMID 17938208
SNRPA interacts with GTF2B (physical association; SNRPA dna). chromatin immunoprecipitation assays, epithelial cell, cervical cancer cell line, PMID 17938208